Reaction: Heptaprenylglycerol + 2 Acetyl-CoA <=> Diacetylheptaprenylglycerol + 2 CoA
KEGG reaction R12701

## Equation
Heptaprenylglycerol + 2 Acetyl-CoA <=> Diacetylheptaprenylglycerol + 2 CoA

## Compounds
CoA (C00010, C21H36N7O16P3S)
Acetyl-CoA (C00024, C23H38N7O17P3S)
Heptaprenylglycerol (C22341, C38H64O3)
Diacetylheptaprenylglycerol (C22342, C42H68O5)

## Pathways
Glycerophospholipid metabolism (map00564)
Biosynthesis of secondary metabolites (map01110)

## Enzymes
(EC 2.3.1.-)

## Orthologs
heptaprenylglycerol acetyltransferase (yvoF, K24872)

## Comment
acetyltransferase
two-step reaction
